Organism: Homo sapiens
Source: CORUM
Cell line: Hepatocellular carcinoma cells (HCC)
Purification: coimmunoprecipitation
Reference: PMID 33508374

Subunits (3):
- DLD (dihydrolipoamide dehydrogenase): Dihydrolipoyl dehydrogenase, mitochondrial
- RAN (RAN, member RAS oncogene family): GTP-binding nuclear protein Ran
- NFE2L1 (NFE2 like bZIP transcription factor 1): Endoplasmic reticulum membrane sensor NFE2L1

Complex: DLD-NFE2L1-RAN complex
NRF1-RAN/-LD complex regulates activity of CLTRN that enhances radiation sensitivity of hepatocellular carcinoma cells through ferroptosis pathway. (PMID:33508374)
Synonyms: DLD-NRF1-RAN complex
Functions: response to radiation
